Reaction: NADH + H+ + O2 + Leukotriene B4 <-> NAD+ + H2O + 20-OH-Leukotriene B4 (SABIO-RK)
MetaNetX Reaction: MNXR132772

Rattus norvegicus: leukotriene-B4 20-monooxygenase (EC 1.14.14.94), Cyp4f3 (Q3MID2). Source: Biochemical Characterization of Hepatic Microsomal Leukotriene B4 Hydroxylases (PMID 3027095).
  Leukotriene B4 + NADH + O2 + H+ => 20-OH-Leukotriene B4 + H2O + NAD+; tissue liver; pH 7.5, 37 °C; Vmax 1.265e-09 mol s^-1 g^-1, Km(NADH) 0.0008677 M